Pathway figure: Regulatory networks of the Hippo signaling pathway in cancer development
Paper: The regulatory networks of the Hippo signaling pathway in cancer development. Maonan Wang, et al. J Cancer. 2021;12(20):6216-6230. PMC8425214, F1
Candidate Homo sapiens genes, from OCR of the figure and alias matching: ST2, LATS1, SAV1, MST1, LATS2

Caption: The main component of the Hippo signaling pathway. Current research shows that there are six key molecules in the Hippo signaling pathway, namely MST1/2, SAV1, LAST1/2, MOB1, YAP and TAZ. In normal cells, the Hippo pathway is activated, and YAP/TAZ is retained in the cytoplasm through some cascade reactions. In tumor cells, this pathway is closed and YAP/TAZ enters the nucleus to play the role of transcriptional regulators and promote the transcription of multiple oncogenes. Ultimately, promote the occurrence of tumors.
